Candidate Homo sapiens genes, from OCR of the figure and alias matching: GNRHR, MTOR, CRY1, H2AX, STAT3

Caption: Targeted modulation of the PI3K/AKT/mTOR pathway enhances PARP inhibitor efficacy in ovarian cancer. Combination therapies involving monoclonal antibodies, estrogen receptor modulators, and GnRH receptor-targeted agents synergize with PARP inhibitors by disrupting key oncogenic signaling cascades. Bevacizumab inhibits VEGF-mediated PI3K/AKT/CRY1 signaling, impairing HR repair. Bazedoxifene suppresses IL-6/ERα-driven activation of PI3K/AKT and downstream oncogenes such as c-Myc and p-ERK, enhancing DNA damage in tumor cells. EP-100 targets GnRH-R-expressing cells, blocking PI3K/AKT signaling and sensitizing tumors to PARP inhibition. These combined strategies reduce DNA repair capacity, proliferation, and migration while promoting apoptosis and cell cycle arrest, particularly in HR-proficient and BRCA wild-type ovarian cancers
Paper: Enhancing PARP inhibitor efficacy in ovarian cancer: targeting the PI3K/AKT/mTOR pathway. Yixuan Wang, et al. J Ovarian Res. 2026;19(NA). PMC12903312, F4
Pathway figure: Targeted modulation of the PI3K/AKT/mTOR pathway enhances PARP inhibitor efficacy in ovarian cancer
